Target: CDK17
Organism: Homo sapiens
Identifier: Q00537
Protein name: Cyclin-dependent kinase 17

Regulation collected from pathway and interaction resources:
1. CDK17 (Cyclin-dependent kinase 17) acts on CDK17 [HPRD, HPRD-phos, iPTMnet; PMID 17192257, 18212344, 18669648, 18691976, 20068231]
2. FOXP3 (Forkhead box protein P3) regulates transcription of CDK17 [HTRIdb; PMID 20554955]
3. Phosphorylation at Ser9 by CDK17 [HPRD, KEA, PhosphoSite, phosphoELM; PMID 17192257, 18212344, 18691976]
4. Phosphorylation at Ser137 by CDK17 [HPRD, KEA, PhosphoSite, phosphoELM; PMID 17192257, 18691976]
5. Phosphorylation at Ser146 by CDK17 [HPRD, KEA, PhosphoSite, phosphoELM; PMID 17192257, 18669648, 18691976]
6. Phosphorylation at Ser180 by CDK17 [HPRD, KEA, PhosphoSite, phosphoELM; PMID 17192257, 18669648, 18691976, 20068231]
7. Binding partners, no direction known: APP [HINT, InnateDB; PMID 21244100, 21832049]; YWHAE [HINT, IntAct; PMID 35271311, 36931259]; YWHAZ [HINT, HPRD, IntAct, SPIKE; PMID 15161933, 33961781, 35271311, 36931259]

Intercellular roles and location: intracellular, receptor